Organism: Homo sapiens

Complexes listed under this subunit:
- [this subunit] x2 [PDB; PDB:9nge, PDB:7tcy]

Subunit: TNK1